Candidate Homo sapiens genes, from OCR of the figure and alias matching: LAMA3, LAMB3, LAMB4, RAC1, BAD, CTNNA2, HSP90B1, WNT4, MAK, BIRC5, CASP8, PAX8

Caption: Bioinformatics prediction of genes interacting with RAC1 using Ingenuity Pathway Analysis. Green represents downregulated genes, red represents upregulated genes, grey represents genes that were automatically added by the system. Dot size represents degree of differential expression between the knockdown and negative control groups. RAC1, Ras-related C3 botulinum toxin substrate 1.
Paper: shRNA-induced silencing of Ras-related C3 botulinum toxin substrate 1 inhibits the proliferation of colon cancer cells through upregulation of BAD and downregulation of cyclin D1. You-Sheng Huang, et al. Int J Mol Med. 2018 Mar;41(3):1397-1408. PMC5819921, F4
Pathway figure: Bioinformatics prediction of genes interacting with RAC1 using Ingenuity Pathway Analysis
